CEBPB-AS1 (Homo sapiens): relations recorded in Comparative Toxicogenomics Database

CEBPB-AS1 is affected by aristolochic acid A [PMID 33212167]; butanal [PMID 26079696]; pentanal [PMID 26079696]; triclosan [PMID 30510588].